PTOV1 (Homo sapiens): relations recorded in Comparative Toxicogenomics Database

PTOV1 is affected by 17beta-hydroxy-17-methylestra-4,9,11-trien-3-one [PMID 17010196]; 4,4'-sulfonyldiphenol [PMID 31601247]; FR900359 [PMID 37730182]; Resveratrol [PMID 23557933]; Salinomycin [PMID 19682730]; Selenium [PMID 19244175]; aflatoxin B1 [PMID 27153756]; all-trans-retinoic acid [PMID 23724009]; arsenite(3-) [PMID 23974009]; benzo[a]pyrene [PMID 27901495]; caffeine [PMID 35688186]; genistein [PMID 26865667]; temozolomide [PMID 31758290]; thimerosal [PMID 27188386]; vorinostat [PMID 27188386].